MNXR105924: Amino Acid-Polyamine-Organocation (APC)

Reaction: L-arginine [side 1] + L-tryptophan [side 2] = L-arginine [side 2] + L-tryptophan [side 1]
Mass and charge balanced. Transport between compartments.
Compounds:
- L-arginine (MNXM739527; chebi:32682), C6H15N4O2, charge 1, SMILES NC(=[NH2+])NCCC[C@H]([NH3+])C(=O)[O-]
- L-tryptophan (MNXM741553; chebi:57912), C11H12N2O2, charge 0, SMILES [NH3+][C@@H](CC1=CNC2=C1C=CC=C2)C(=O)[O-]
EC numbers: 2.A.3.8.15

The same reaction in each source database:
- BiGG r2013 (Amino Acid-Polyamine-Organocation (APC)): L-Arginine [cytosol] + L-Tryptophan [extracellular] = L-Tryptophan [cytosol] + L-Arginine [extracellular]
- VMH r2013: L-arginine [extracellular] + L-tryptophan [cytosol] => L-arginine [cytosol] + L-tryptophan [extracellular]
